Regulog: TrpR - Francisellaceae
Species: Francisellaceae
Database: RegPrecise 3
Biological process: Tryptophan biosynthesis
Effector: Tryptophan
Regulator family: TrpR
Regulator type: Transcription factor
Regulation mode: repressor
Genomes: Francisella tularensis subsp. tularensis SCHU S4 (2 genes); Francisella philomiragia subsp. philomiragia ATCC 25017 (7 genes); Francisella novicida FTE (10 genes)
Most common sites: TGTAATGGTATAACATTACA, TGTAATGATGTACCATTACA, TGTAATGGTGTAACATTACA

Regulated gene orthologs, most conserved first:
- trpR (trp operon repressor): 3 of 3 genomes (FTT_1803c, Fphi_0840, FTE_0288)
- trpE (Anthranilate synthase, aminase component (EC 4.1.3.27)): 3 of 3 genomes (FTT_1802c, Fphi_0839, FTE_0287)
- trpD_a (Anthranilate synthase, amidotransferase component (EC 4.1.3.27)): 2 of 3 genomes (Fphi_0838, FTE_0286)
- trpD_b (Anthranilate phosphoribosyltransferase (EC 2.4.2.18)): 2 of 3 genomes (Fphi_0837, FTE_0285)
- msrA (Peptide methionine sulfoxide reductase (EC 1.8.4.11)): 2 of 3 genomes (Fphi_0836, FTE_0281)
- FTE_0280 (hypothetical protein): 2 of 3 genomes (Fphi_0835, FTE_0280)
- trpC (Indole-3-glycerol phosphate synthase (EC 4.1.1.48) / Phosphoribosylanthranilate isomerase (EC 5.3.1.24)): 2 of 3 genomes (Fphi_0834, FTE_0278)
- FTE_0283 (hypothetical protein): 1 of 3 genomes (FTE_0283)
